AKR1B1: pathway-derived functional interactions
Reactome functional interaction network. Organism: Homo sapiens.

AKR1B1 is acted on by [expression control] BRCA1, EGR1, NFKB1, RARA, RELA, SMAD3, SMAD4, SP1.